EC 3.5.5.4: cyanoalanine nitrilase

Reaction catalysed:
- 3-cyano-L-alanine + 2 H2O = L-aspartate + NH4(+)
Comments:
- L-Asparagine is formed as an intermediate. cf. EC 3.5.1.1 and EC 4.2.1.65.
Class: Hydrolases (EC 3.-.-.-) > Acting on carbon-nitrogen bonds, other than peptide bonds (EC 3.5.-.-) > In nitriles (EC 3.5.5.-)
Rhea reactions: 3-cyano-L-alanine + 2 H2O = L-aspartate + NH4(+) (RHEA:11188)

Swiss-Prot proteins (6 in 4 organisms):
- Arabidopsis thaliana (Mouse-ear cress): NIT4 (P46011)
- Lupinus angustifolius (Narrow-leaved blue lupine): NIT4A (Q5QGZ8), NIT4B (Q3LRV4)
- Nicotiana tabacum (Common tobacco): NIT4A (Q42965), NIT4B (Q42966)
- Oryza sativa subsp. japonica (Rice): NIT4 (Q6H849)
